Pathway figure: Inhibition of the IFN Response by Bluetongue Virus: The Story So Far
Paper: Inhibition of the IFN Response by Bluetongue Virus: The Story So Far. José Manuel Rojas, et al. Front Microbiol. 2021;12:692069. PMC8217435, F4
Text mining of the figure suggests these Homo sapiens genes: MAVS, TBK1, IRF3, IRF7, TYK2, IFNAR1, IFNAR2, JAK1, STAT2, STAT1, IRF9, IFNLR1, IFNGR1, IFNGR2
Text mining of the figure suggests these Mus musculus genes: Mavs, Tbk1, Irf3, Irf7, Tyk2, Ifnar1, Ifnar2, Jak1, Stat2, Stat1, Irf9, Ifnlr1, Jak2, Ifngr1, Ifngr2

Caption: Interference of BTV gene products with the IFN response. (A) BTV uses multiple gene products to impair IFN induction. NS3 has been shown to impair TBK1 activation by targeting the ubiquitin-binding protein Optineurin responsible for TBK1 translocation to the Golgi apparatus, where TBK1 activation by trans-autophosphorylation takes places. NS4 has been shown to impair IFN promoter gene activity in reporter assays. VP3 has been shown to interact with MAVS and IKKε to interfere with IFN induction. VP4 has been reported to interfere with IFN induction, but the mechanism has yet to be clarified. Finally the putative NS5 has been shown to interfere with the activity of multiple promoters including the IFN-β promoter. (B) BTV also uses multiple gene products to interfere with IFN signaling. NS3 can target STAT2 for degradation through an autophagic/lysosomal pathway. NS3 can also interfere with STAT1 phosphorylation. NS4 and NS3 appear to coordinately impair STAT1 phosphorylation by binding to STAT1 SH2 domain. NS4 can also interfere with the ISRE and GAS promoter activity. Finally, the putative NS5 can impair the activity of multiple promoters and thus possibly impair ISRE and GAS promoter activity. (?) denotes unknown or speculative mechanisms.
